Cyp2j5 (MGI:MGI:1270149)
GO-CAM causal activity model. Organism: Mus musculus.

Annotated activities:
- Cyp2j5 acts causally upstream of or within angiotensin-mediated vasoconstriction involved in regulation of systemic arterial blood pressure [PMID 18716027]
- Cyp2j5 acts causally upstream of or within positive regulation of estrogen secretion [PMID 18716027]
- Cyp2j5 acts causally upstream of or within regulation of systemic arterial blood pressure by hormone [PMID 18716027]
- Cyp2j5 acts causally upstream of or within renal tubular secretion [PMID 18716027]